Organism: Homo sapiens
Source: CollecTRI2 (part 3 of 3)
Regulator class: candidate transcription cofactor
Content: signed links from curated resources and from text mining of abstracts (ExTRI2); counts in brackets are statements of an increase or a decrease

Repressed targets, continued:
- EEF2: ExTRI2 (2 up, 4 down); PMID 19702335, 30131676, 12071973, 16098202, 19406104, 12423334, 14684180, 20926758 and 4 more
- EEF2K: ExTRI2 (0 up, 2 down); PMID 15024086, 16540650, 14684180, 16098202, 32867663, 17991718, 37068230
- EGLN2: ExTRI2; PMID 30185770
- EIF2A: ExTRI2; PMID 23259068, 27183907
- EIF4G2 (eukaryotic translation initiation factor 4 gamma 2): ExTRI2 (2 up, 2 down); PMID 22555068, 18491231
- ELF4: ExTRI2; PMID 20802152
- ELK3: ExTRI2; PMID 27301639
- EMP2: ExTRI2 (0 up, 2 down); PMID 31333775
- EOMES: ExTRI2 (1 up, 1 down); PMID 33972181, 27411458, 23222894, 21511183, 29487385
- EPCAM (epithelial cell adhesion molecule): ExTRI2 (1 up, 2 down); PMID 37716656, 26540343, 24076216
- EPHB2: ExTRI2; PMID 23437362
- ERBB2: ExTRI2 (3 up, 3 down); PMID 29949674, 20116405, 19560877, 35086953, 19106626, 30568499, 34055637
- FAS: ExTRI2 (0 up, 2 down); PMID 18022396, 19553685
- FBXO32: ExTRI2 (0 up, 5 down); PMID 19639604, 35704697, 18616983, 20388826, 34274852, 22974011, 22378614
- FBXW7: ExTRI2 (0 up, 2 down); PMID 36504898, 33355365
- FCER1G: ExTRI2; PMID 36066491
- FDFT1 (farnesyl-diphosphate farnesyltransferase 1): ExTRI2 (1 up, 1 down); PMID 32827918
- FGF23: ExTRI2 (1 up, 1 down); PMID 32020002, 33374582, 33758105
- FH: ExTRI2; PMID 30067967
- FKBP11: ExTRI2 (1 up, 1 down); PMID 31177839, 26735435
- FKBP1A: ExTRI2; PMID 31904150, 21073880
- FMR1: ExTRI2; PMID 28826600, 22382129
- FOLH1: ExTRI2 (0 up, 2 down); PMID 35086953, 23386916
- FOXD3: ExTRI2; PMID 28665070
- FOXE1: ExTRI2; PMID 36585857
- FOXM1: ExTRI2 (1 up, 1 down); PMID 30941959, 29858083, 29435149
- FOXO1: ExTRI2 (4 up, 6 down); PMID 36319785, 25909227, 36164563, 19799425, 23056530, 30222592, 31332166, 21946849 and 6 more
- FOXO3: ExTRI2 (1 up, 5 down); PMID 35220433, 23964069, 24558442, 26061184, 21750219, 24603988, 21799944, 23378341 and 4 more
- FOXP1: ExTRI2 (1 up, 1 down); PMID 25663935, 32386462
- FOXP3 (forkhead box P3): ExTRI2 (7 up, 27 down); PMID 18509048, 31074049, 33723215, 29619032, 35860248, 25248463, 24194584, 32598969 and 25 more
- FOXP4: ExTRI2; PMID 35642665
- FZD8: ExTRI2; PMID 36219823
- G0S2: ExTRI2; PMID 25666096
- GAB2: ExTRI2; PMID 26657155
- GABARAPL1: ExTRI2; PMID 31608069, 28732797
- GAS5: ExTRI2 (0 up, 8 down); PMID 33416133, 25650269, 24885398, 24789445, 35434034, 24703244, 29267258, 27034004
- GATA3: ExTRI2 (1 up, 1 down); PMID 20696860, 28512288
- GDNF: ExTRI2 (1 up, 1 down); PMID 36385234, 34774699
- GFAP: ExTRI2 (1 up, 1 down); PMID 37326908, 28881783, 26960330, 37762067
- GHRL: ExTRI2 (0 up, 17 down); PMID 30463068, 27569528, 19406939, 32528831, 30141265, 31863340, 32034602, 35677839 and 1 more
- GLB1: ExTRI2; PMID 23989658
- GLIS3: ExTRI2; PMID 36585857
- GLP1R: ExTRI2; PMID 32621911
- GPI: ExTRI2; PMID 26735435
- GPLD1: ExTRI2; PMID 25082152
- GPR17: ExTRI2; PMID 26228571, 21858874
- GRM1: ExTRI2; PMID 35086953
- GRP: ExTRI2; PMID 24108003
- GSK3A: ExTRI2 (0 up, 5 down); PMID 35095838, 19738049, 20081363, 31702811
- HAMP: ExTRI2 (1 up, 1 down); PMID 28864813, 24385536, 28585096, 35273970
- HDAC1 (histone deacetylase 1): ExTRI2 (1 up, 2 down); PMID 36774842
- HDAC10: ExTRI2; PMID 26462881
- HDAC9: ExTRI2; PMID 34604061
- HLA-DQB2: ExTRI2 (1 up, 1 down); PMID 29729422, 33140268
- HMGB1: ExTRI2 (1 up, 1 down); PMID 30185770, 35886594
- HMGCS2: ExTRI2 (0 up, 2 down); PMID 26669439, 27935584
- HSPD1: ExTRI2; PMID 27325206
- ID2: ExTRI2 (2 up, 1 down); PMID 31904150, 16772532
- IDO1: ExTRI2 (1 up, 1 down); PMID 27174915, 30275755
- IGF1R: ExTRI2 (4 up, 5 down); PMID 26584640, 19190347, 29077002, 20116405, 23724047, 21774103, 21962509, 32620624 and 7 more
- IGFBP1 (insulin like growth factor binding protein 1): ExTRI2 (4 up, 8 down); PMID 11942857, 12914928, 17032741, 11784721, 25957086, 20216949, 37108437, 16455781 and 4 more
- IGFBP3: ExTRI2 (1 up, 1 down); PMID 29445126, 37772579
- IGFBP7: ExTRI2; PMID 27941714
- IL12B: ExTRI2 (1 up, 6 down); PMID 26122641, 18492954, 23315073, 23626014, 20335217, 21567173, 19788500, 21861330 and 1 more
- IL1A: ExTRI2; PMID 32201525, 21139583
- IL1R1: ExTRI2; PMID 23626014
- IL23A (interleukin 23 subunit alpha): ExTRI2 (1 up, 1 down); PMID 30765845, 32558328, 16819968, 23460736
- IL25: ExTRI2; PMID 33077617
- IL2RA: ExTRI2 (2 up, 2 down); PMID 28230853, 26607600, 28807764
- IL33R: ExTRI2; PMID 31396219
- IL4: ExTRI2; PMID 24935341, 30773287
- IMPA2: ExTRI2; PMID 32235551
- IRF1: ExTRI2 (1 up, 4 down); PMID 32087218, 28905415, 19553685, 31920336
- IRF8: ExTRI2 (1 up, 1 down); PMID 29463562
- IRS1 (insulin receptor substrate 1): ExTRI2 (7 up, 14 down); PMID 29077002, 16452206, 31682874, 28434143, 21701901, 24699302, 18498745, 16530700 and 14 more
- ISYNA1: ExTRI2 (0 up, 2 down); PMID 25051975, 27462101
- ITGA1: ExTRI2; PMID 28901501
- ITGA6: ExTRI2; PMID 26013602
- JAK2 (Janus kinase 2): ExTRI2; PMID 23238015
- KCNA1: ExTRI2 (0 up, 6 down); PMID 25270294, 29476105, 17023663
- KDM4A: ExTRI2 (0 up, 2 down); PMID 35000672
- KIF3C: ExTRI2; PMID 32020481
- KISS1: ExTRI2 (1 up, 1 down); PMID 19734277, 20800054, 20026241, 32043704
- KITLG: ExTRI2 (3 up, 1 down); PMID 27301841, 25418470, 34774699
- KL: ExTRI2 (5 up, 6 down); PMID 30943481, 26061549, 37715411, 26422620, 27733247, 36325267, 33758105, 38091839
- KLF15: ExTRI2; PMID 34045661
- KLF4: ExTRI2 (1 up, 2 down); PMID 20802152, 32717360, 33010383
- KLK3: ExTRI2; PMID 26178426
- KLRK1: ExTRI2; PMID 27256566
- KRAS: ExTRI2; PMID 32571022
- KRT6A: ExTRI2; PMID 19699613
- LCN2 (lipocalin 2): ExTRI2 (1 up, 1 down); PMID 9625453, 36781380
- LGMN: ExTRI2; PMID 36464174
- LNPK: ExTRI2 (0 up, 2 down); PMID 19639604
- LOX: ExTRI2 (1 up, 2 down); PMID 20956321, 21622104, 34815382
- LPO: ExTRI2; PMID 29743490
- LTF (lactotransferrin): ExTRI2; PMID 20133820, 34944711
- LYZ: ExTRI2; PMID 35893243
- MAF: ExTRI2 (1 up, 1 down); PMID 24982420
- MAP1LC3A: ExTRI2 (8 up, 23 down); PMID 24512183, 23041169, 27916727, 7209453, 28871219, 33677703, 27569585, 29484437 and 32 more
- MAP1LC3B: ExTRI2 (1 up, 1 down); PMID 28581446, 24297644
- MAP2K7: ExTRI2 (0 up, 2 down); PMID 32571022, 25180793
- MAP3K5: ExTRI2; PMID 17325029
- MAPK1 (mitogen-activated protein kinase 1): ExTRI2 (3 up, 12 down); PMID 25601637, 29314656, 30713663, 31607483, 18725993, 28814434, 32571022, 22057915 and 7 more
- MAPK3: ExTRI2; PMID 20068094
- MAPKAP1: ExTRI2; PMID 25543836, 25738366
- MARCO: ExTRI2; PMID 25277143
- MB: ExTRI2; PMID 28862673
- MBOAT4: ExTRI2; PMID 21063108
- MBTPS1: ExTRI2; PMID 32402408
- MCOLN1: ExTRI2; PMID 32960686
- MEF2D: ExTRI2; PMID 25400071
- MEFV: ExTRI2 (1 up, 3 down); PMID 21081147, 32989095
- MET: ExTRI2 (1 up, 1 down); PMID 28939129
- MFN2: ExTRI2 (1 up, 3 down); PMID 26566676, 36765376
- MGMT: ExTRI2; PMID 27618784, 37524206
- MIF: ExTRI2 (0 up, 2 down); PMID 33431808, 27163877
- MIR1264: ExTRI2; PMID 36359873
- MIR136: ExTRI2 (0 up, 2 down); PMID 9224825, 35743464
- MIR145: ExTRI2; PMID 31186161
- MIR150: ExTRI2 (0 up, 4 down); PMID 30269036
- MIR3178: ExTRI2 (0 up, 2 down); PMID 31285446
- MIR33A: ExTRI2; PMID 30845380
- MIR33B (microRNA 33b): ExTRI2; PMID 30845380
- MIR34A: ExTRI2 (0 up, 2 down); PMID 34103964, 32717360
- MIR4660: ExTRI2; PMID 36861798
- MIR640 (microRNA 640): ExTRI2 (0 up, 2 down); PMID 26879375
- MIRLET7A1: ExTRI2 (2 up, 2 down); PMID 30536902, 30216582, 32747423
- MITF: ExTRI2 (0 up, 2 down); PMID 31793097, 18496427, 30150413
- MLX: ExTRI2; PMID 25332233
- MLXIP: ExTRI2; PMID 25332233
- MLXIPL: ExTRI2 (1 up, 1 down); PMID 28606928, 34685767
- MME: ExTRI2; PMID 32272124
- MSTN: ExTRI2 (1 up, 4 down); PMID 28811636, 35761679, 29359224, 19299575, 24963862
- MTFP1: ExTRI2; PMID 28918902
- MUC1: ExTRI2 (1 up, 2 down); PMID 30993706, 30536902, 32677159
- MUC2: ExTRI2 (2 up, 1 down); PMID 29767093, 25057011
- MYH7: ExTRI2 (0 up, 2 down); PMID 29137374, 25139234
- NANOG: ExTRI2 (1 up, 1 down); PMID 26775702, 31513338
- NCAM1: ExTRI2; PMID 31651100
- NDRG1: ExTRI2; PMID 27618784, 24367102, 34493584
- NET1: ExTRI2; PMID 33262374
- NFYA (nuclear transcription factor Y subunit alpha): ExTRI2; PMID 30392062
- NGF: ExTRI2 (4 up, 2 down); PMID 30229399, 28881783, 28542147
- NMT1: ExTRI2 (1 up, 1 down); PMID 30154572, 36967718
- NNMT: ExTRI2; PMID 32112869
- NOS1: ExTRI2; PMID 33888602, 27874066
- NOTCH3: ExTRI2; PMID 27440779
- NPC1: ExTRI2 (0 up, 2 down); PMID 34183444, 26283546
- NPHS1: ExTRI2; PMID 37973990
- NPHS2: ExTRI2; PMID 37973990
- NPY: ExTRI2 (2 up, 3 down); PMID 36194480, 19818818, 23056530, 18057094, 22294347
- NR1H3: ExTRI2; PMID 31101336, 29743930
- NR3C1: ExTRI2 (1 up, 4 down); PMID 34017210, 21284984, 38039755, 23611130
- NR4A2: ExTRI2 (1 up, 1 down); PMID 34463540
- NTS: ExTRI2; PMID 21508335
- NUP62: ExTRI2 (6 up, 8 down); PMID 7209453, 26017061, 28901396, 37043698, 29864452, 22932872, 32985256, 24556681 and 14 more
- OGFRP1: ExTRI2 (0 up, 2 down); PMID 30536541, 29997441
- OGG1: ExTRI2 (0 up, 2 down); PMID 20656472
- ORC1: ExTRI2 (0 up, 2 down); PMID 32460619, 34277603
- OSBPL11: ExTRI2 (1 up, 1 down); PMID 35012554
- P2RY14: ExTRI2 (0 up, 3 down); PMID 29951132
- PAM: ExTRI2; PMID 29743490
- PARP1: ExTRI2 (2 up, 3 down); PMID 24695460, 20371716, 32755651, 24874429, 34114395, 29278652
- PBRM1: ExTRI2; PMID 25997916
- PDCD1: ExTRI2 (1 up, 1 down); PMID 30266108, 31766386, 37316264
- PDCD4: ExTRI2 (1 up, 11 down); PMID 24334141, 18223253, 24334270, 17259349, 29805556, 33571679, 23281820, 24982420 and 2 more
- PDE3B: ExTRI2; PMID 35030973
- PDGFC: ExTRI2 (1 up, 1 down); PMID 36359873
- PDGFRB: ExTRI2 (1 up, 3 down); PMID 17290308, 27440779, 23950591
- PELI3: ExTRI2; PMID 25483963
- PGR: ExTRI2 (1 up, 5 down); PMID 12554765, 21168492, 16467118, 25283550
- PIK3C3: ExTRI2 (2 up, 2 down); PMID 16684541, 31926553, 32296308, 35642038, 16049009, 26139536
- PIK3IP1: ExTRI2 (1 up, 1 down); PMID 31900384, 36232694
- PIK3R1: ExTRI2 (1 up, 4 down); PMID 27893811, 26227219, 12730242, 15123681, 34741385, 11498541, 32148417
- PIM1: ExTRI2 (1 up, 1 down); PMID 27994652, 23131564
- PINK1: ExTRI2; PMID 36672156
- PLAT: ExTRI2; PMID 24599349
- PLD2: ExTRI2 (0 up, 4 down); PMID 20410302, 32205175
- PLXND1: ExTRI2; PMID 28665070
- PMAIP1 (phorbol-12-myristate-13-acetate-induced protein 1): ExTRI2 (1 up, 1 down); PMID 24457957, 24430184, 35729481
- PML: ExTRI2 (1 up, 1 down); PMID 22359342, 23440206
- POMC: ExTRI2 (2 up, 5 down); PMID 31278836, 18057094, 29663284, 37979657, 22884318, 19356717, 22884327
- PON1: ExTRI2; PMID 37742509
- POU5F1: ExTRI2 (4 up, 3 down); PMID 37812329, 24361750, 32030510, 26775702, 29238073, 24598112
- PPARA: ExTRI2 (0 up, 6 down); PMID 24242046, 31603987, 37239977
- PPARGC1A (PPARG coactivator 1 alpha): ExTRI2 (3 up, 7 down); PMID 27502839, 27824141, 35428325, 26971100, 35019690, 25561470, 25843656, 37115478 and 4 more
- PPARGC1B: ExTRI2; PMID 22351927, 27631411
- PPP1R15A: ExTRI2; PMID 10260017
- PRDM16: ExTRI2; PMID 27824141
- PRDX3: ExTRI2; PMID 28804534
- PRKAA2: ExTRI2 (2 up, 2 down); PMID 22727014, 35934766, 34435062, 24496445, 25997252, 32903688, 25776026, 34904613 and 1 more
- PRKAB1: ExTRI2; PMID 25632961
- PRKCD: ExTRI2 (1 up, 1 down); PMID 14560963, 19632318
- PRMT5: ExTRI2 (2 up, 2 down); PMID 30941147, 31473880
- PROX1: ExTRI2 (1 up, 1 down); PMID 35159256, 26922671
- PSMD11: ExTRI2; PMID 33212147
- PTEN: ExTRI2 (9 up, 27 down); PMID 25736133, 18166358, 25855357, 19398230, 27034004, 36157928, 31240704, 19072831 and 32 more
- PTGS2: ExTRI2 (3 up, 5 down); PMID 30195568, 31141496, 29287601, 26960330, 35774603, 17683115, 34619972, 29768212 and 3 more
- PTK2B: ExTRI2 (1 up, 1 down); PMID 11438661, 27911920
- PTP4A3: ExTRI2; PMID 27328425
- PTPA: ExTRI2 (0 up, 3 down); PMID 30066962, 11948686, 34432352, 31301304, 26046303, 12030785
- PVR: ExTRI2; PMID 37239949
- PYCR2: ExTRI2; PMID 26634742
- RAB11A: ExTRI2 (1 up, 1 down); PMID 30618640, 34884763
- RAF1 (Raf-1 proto-oncogene, serine/threonine kinase): ExTRI2; PMID 32571022
- RARRES1: ExTRI2; PMID 28678839
- RGN (regucalcin): ExTRI2; PMID 27735842
- RGS10: ExTRI2; PMID 34737809
- RGS16 (regulator of G protein signaling 16): ExTRI2; PMID 26735435
- RGS4: ExTRI2 (1 up, 1 down); PMID 22562250, 30022363
- RICTOR: ExTRI2 (1 up, 1 down); PMID 35458174, 24262949, 35620059, 33236357, 28712664, 23555046, 34348681, 25893736 and 2 more
- RILP: ExTRI2; PMID 32275887
- RIPK3: ExTRI2; PMID 31961824
- RNF152: ExTRI2; PMID 31607856
- RNH1: ExTRI2; PMID 25193113
- RPS6KA2: ExTRI2; PMID 23635776
- RPS6KA6: ExTRI2; PMID 31388935, 24378853, 23635776
- RUNX2: ExTRI2 (3 up, 3 down); PMID 28686577, 25534817, 30421162, 29804411, 36484410, 31586901, 27145264
- SEMA3A: ExTRI2 (5 up, 2 down); PMID 29203371, 26865270, 30236763
- SERPINB2: ExTRI2 (0 up, 2 down); PMID 35092719
- SESN2: ExTRI2 (2 up, 3 down); PMID 25792980, 18692468, 34435062, 23916134, 36267705
- SESN3: ExTRI2 (0 up, 2 down); PMID 24260131
- SHANK3: ExTRI2; PMID 29864452
- SHBG: ExTRI2; PMID 34774699
- SIRT4: ExTRI2; PMID 36228369
- SLC29A1: ExTRI2; PMID 17941087
- SLC2A4: ExTRI2 (1 up, 1 down); PMID 22457523, 26045896, 15591158
- SLC38A3: ExTRI2; PMID 15899884
- SLC38A5: ExTRI2 (1 up, 1 down); PMID 9707288, 37645716
- SLC5A5: ExTRI2 (1 up, 1 down); PMID 29757257, 36585857, 30217930, 20392814, 24353283
- SLC5A8 (solute carrier family 5 member 8): ExTRI2; PMID 36585857
- SLC6A6: ExTRI2 (1 up, 1 down); PMID 24696147
- SLC7A2: ExTRI2; PMID 17397797
- SLC9A1: ExTRI2 (0 up, 3 down); PMID 25372487, 30377691, 18660503
- SLTM: ExTRI2; PMID 21774103, 30386383
- SMAD3: ExTRI2 (2 up, 2 down); PMID 19099956, 16362038, 23142729, 12876289, 23921128
- SMARCA4: ExTRI2; PMID 35886594
- SMG1: ExTRI2; PMID 26646662, 31659158
- SNCA: ExTRI2 (4 up, 3 down); PMID 24810045, 35326535, 28724388, 35933473, 37568205, 37332877, 37122994
- SNCG: ExTRI2; PMID 34221232
- SOD2: ExTRI2 (1 up, 3 down); PMID 26707081, 28804534, 23678040, 29473507, 38183635, 35181309, 33846781
- SORBS3: ExTRI2; PMID 37038184
- SQSTM1: ExTRI2 (2 up, 5 down); PMID 29989092, 27351204, 29152091, 33677703, 24126619, 32960686, 23026799, 27467530 and 3 more
- SRRM4: ExTRI2; PMID 23928058
- ST8SIA4: ExTRI2; PMID 28427206
- STAT5A: ExTRI2 (0 up, 3 down); PMID 26607600, 25468562, 23238015
- STK11: ExTRI2; PMID 27748285, 16039868
- STMN2: ExTRI2; PMID 30429451
- TAGLN: ExTRI2 (1 up, 1 down); PMID 19074484, 35876633
- TBK1: ExTRI2; PMID 21464307
- TEAD1: ExTRI2; PMID 24710534
- TFEB (transcription factor EB): ExTRI2 (1 up, 3 down); PMID 32512069, 34209164, 22692423, 31257986, 33949118, 26305401, 37144182
- TGFB1I1: ExTRI2; PMID 35992379
- THBS1: ExTRI2 (2 up, 4 down); PMID 20494556, 28339036, 18473301, 16924472
- THBS4: ExTRI2 (0 up, 2 down); PMID 30355943
- TLR5: ExTRI2; PMID 23626014
- TMEM127: ExTRI2; PMID 37589705
- TNFRSF10B: ExTRI2; PMID 25867072
- TNFRSF11B: ExTRI2 (2 up, 3 down); PMID 19393224, 18565131, 33176606
- TP53BP1: ExTRI2; PMID 19955088
- TP63: ExTRI2 (1 up, 1 down); PMID 37971211
- TP73: ExTRI2 (0 up, 3 down); PMID 18678646, 23640975, 21245298, 19001857, 30568499
- TPCN2: ExTRI2; PMID 29636391
- TRA2B: ExTRI2; PMID 29161765
- TRIM63: ExTRI2 (2 up, 3 down); PMID 34045661, 20388826, 28758352, 34274852, 24963862, 22974011, 22378614, 27651778
- TRPA1: ExTRI2 (1 up, 2 down); PMID 34876884
- TSC1: ExTRI2 (2 up, 5 down); PMID 33193709, 30518907, 35458174, 33902956, 35148846, 36539038, 29416624, 37054644 and 7 more
- TSC2 (TSC complex subunit 2): ExTRI2 (1 up, 8 down); PMID 22492229, 27248356, 18056446, 35340717, 28810331, 29416624, 37036518, 19298223 and 5 more
- TXNIP (thioredoxin interacting protein): ExTRI2 (0 up, 7 down); PMID 23454121, 25332233, 28606928, 21460850, 31678323, 28606927
- TYR: ExTRI2; PMID 18496427, 28410220
- UCP1: ExTRI2 (1 up, 1 down); PMID 27824141, 34445344
- UCP3: ExTRI2; PMID 27824141
- ULK1: ExTRI2 (10 up, 19 down); PMID 21521945, 20537536, 29540747, 30517873, 30036188, 28059582, 32741948, 37191448 and 39 more
- UNK: ExTRI2 (1 up, 1 down); PMID 25210733
- USP12: ExTRI2; PMID 34381028
- USP22: ExTRI2; PMID 38045832
- VAV3: ExTRI2; PMID 37783052
- VCP: ExTRI2; PMID 34854520
- VEPH1: ExTRI2; PMID 32610114
- VN1R17P: ExTRI2; PMID 29951132
- WDR24: ExTRI2; PMID 37961308
- WDR59: ExTRI2; PMID 37961308
- WNT1: ExTRI2; PMID 22143497
- WT1: ExTRI2; PMID 37167274
- XIAP: ExTRI2 (0 up, 2 down); PMID 23906794, 28905990
- ZEB2: ExTRI2; PMID 24078802

Targets with no sign in the literature, given a positive sign by the database's default rules (242):
- A2M: ExTRI2; PMID 31329230
- ACE2: ExTRI2; PMID 35337139
- AGPS: ExTRI2; PMID 29805677
- AGR2: ExTRI2; PMID 28408318
- ANXA4: ExTRI2; PMID 33846781
- ANXA5: ExTRI2; PMID 24694195
- AOX1: ExTRI2; PMID 35331184
- APAF1: ExTRI2; PMID 30017544
- AQP2: ExTRI2; PMID 33311994
- AQP7 (aquaporin 7): ExTRI2; PMID 24685565
- ARL4D: ExTRI2; PMID 18240926
- ATG9A: ExTRI2; PMID 7209453
- AZGP1: ExTRI2; PMID 24918753
- BCAT1: ExTRI2; PMID 33568627
- BMPR2: ExTRI2; PMID 28337879
- BUD13: ExTRI2; PMID 37382881
- CCNC: ExTRI2; PMID 32934007
- CD247: ExTRI2; PMID 20001421, 19550330
- CD4: ExTRI2; PMID 20001421, 19550330
- CDC25C: ExTRI2; PMID 21287681
- CDH11: ExTRI2; PMID 33478523
- CDK5: ExTRI2; PMID 23585566
- CFL1 (cofilin 1): ExTRI2; PMID 25825864, 31468584, 24694195
- CHML (CHM like Rab escort protein): ExTRI2; PMID 35184380
- CLDN1: ExTRI2; PMID 31467400
- CLDN5: ExTRI2; PMID 28903184
- CREB1: ExTRI2; PMID 37762067
- CRHR1: ExTRI2; PMID 36678544
- CRHR2: ExTRI2; PMID 36678544
- CTLA4: ExTRI2; PMID 31766386
- CTNNBL1: ExTRI2; PMID 34016142
- CXCL10: ExTRI2; PMID 33478523, 36284313
- CYBB (cytochrome b-245 beta chain): ExTRI2; PMID 28478460
- CYP11A1: ExTRI2; PMID 32565247
- CYP19A1: ExTRI2; PMID 32565247
- CYP4F3: ExTRI2; PMID 21703360
- DANCR: ExTRI2; PMID 35622264
- DGAT1: ExTRI2; PMID 32268121
- DGKA: ExTRI2; PMID 23847350
- DIAPH3: ExTRI2; PMID 34659408
- DLK1: ExTRI2; PMID 37463107
- DPAGT1: ExTRI2; PMID 30217930
- DPEP1: ExTRI2; PMID 31541079
- DUSP6: ExTRI2; PMID 18223677
- EGLN1: ExTRI2; PMID 28199842
- EHMT2: ExTRI2; PMID 30323973
- EIF6 (eukaryotic translation initiation factor 6): ExTRI2; PMID 27913676
- ELF1: ExTRI2; PMID 31638187
- EMP1: ExTRI2; PMID 34976153
- EP300: ExTRI2; PMID 34067022
- ERBB3: ExTRI2; PMID 36911370
- ESM1 (endothelial cell specific molecule 1): ExTRI2; PMID 26894862
- FBXW8: ExTRI2; PMID 29077002
- FETUB: ExTRI2; PMID 22320183
- FGF1: ExTRI2; PMID 30217564, 32988886
- FGF2: ExTRI2; PMID 32988886
- FGF3: ExTRI2; PMID 35642038
- FGFR1 (fibroblast growth factor receptor 1): ExTRI2; PMID 35642038
- FGFR2: ExTRI2; PMID 35642038
- FGFR4: ExTRI2; PMID 35642038
- FKBP5: ExTRI2; PMID 30737086
- FKBP8: ExTRI2; PMID 33259040
- FLNA: ExTRI2; PMID 30348826, 25277454
- FLT3: ExTRI2; PMID 30914027
- FUNDC1: ExTRI2; PMID 37735391
- GAPDH: ExTRI2; PMID 31987030
- GEMIN2: ExTRI2; PMID 37958537
- GGA2: ExTRI2; PMID 31987030
- GHSR: ExTRI2; PMID 31750884
- GNG7: ExTRI2; PMID 37588187
- GNRH1: ExTRI2; PMID 27309941
- GPHN: ExTRI2; PMID 23077067
- GRB10: ExTRI2; PMID 29077002, 24746805, 30379590
- GRB2: ExTRI2; PMID 25445394
- GSDMD: ExTRI2; PMID 35774778
- GSTK1: ExTRI2; PMID 17122411
- GSTT1: ExTRI2; PMID 12916871
- HDAC4: ExTRI2; PMID 20566686
- HMBOX1: ExTRI2; PMID 31223288
- HNRNPA1: ExTRI2; PMID 29229447
- HOMER3: ExTRI2; PMID 32375443
- HOXB13: ExTRI2; PMID 37409967
- HRAS: ExTRI2; PMID 26544513
- HSD3B1 (hydroxy-delta-5-steroid dehydrogenase, 3 beta- and steroid delta-isomerase 1): ExTRI2; PMID 32565247
- HSP90B1: ExTRI2; PMID 20560106
- HSPB2 (heat shock protein family B (small) member 2): ExTRI2; PMID 34101831
- IGKV5-2 (immunoglobulin kappa variable 5-2): ExTRI2; PMID 16927414
- IHH: ExTRI2; PMID 18265001
- IL4R: ExTRI2; PMID 36309321
- IL9: ExTRI2; PMID 29018172
- ILK: ExTRI2; PMID 32211535
- ITGA10: ExTRI2; PMID 32363922
- ITGA11: ExTRI2; PMID 32363922
- ITGA3 (integrin subunit alpha 3): ExTRI2; PMID 36281226
- KDM6B: ExTRI2; PMID 37653221
- KLF2 (KLF transcription factor 2): ExTRI2; PMID 18391955
- KRT18: ExTRI2; PMID 17556672
- LAMP1 (lysosome associated membrane protein 1): ExTRI2; PMID 29209172
- LAMTOR2: ExTRI2; PMID 35458174
- LARGE1: ExTRI2; PMID 31751860
- LARP1: ExTRI2; PMID 33989516, 33332560
- LDLR: ExTRI2; PMID 24068000
- LEF1: ExTRI2; PMID 25392452
- LGALS1: ExTRI2; PMID 25850433
- LIPG (lipase G, endothelial type): ExTRI2; PMID 36606668
- LPIN1: ExTRI2; PMID 21787864, 36012464, 32944878, 28982975
- LPIN3: ExTRI2; PMID 28982975
- LTC4S: ExTRI2; PMID 28068410
- MAF1: ExTRI2; PMID 26910647, 32732865, 29407795, 20233713
- MAFA (MAF bZIP transcription factor A): ExTRI2; PMID 31152486
- MAFB: ExTRI2; PMID 19440205
- MAP1B: ExTRI2; PMID 9165115, 34801069
- MASP2: ExTRI2; PMID 35861070
- METAP1D: ExTRI2; PMID 23815882
- METTL14: ExTRI2; PMID 32097728
- METTL3: ExTRI2; PMID 37963715
- MIR124-3: ExTRI2; PMID 28935818
- MIR1270: ExTRI2; PMID 35016264
- MIR144: ExTRI2; PMID 22983984
- MIR222: ExTRI2; PMID 29098549
- MIR498: ExTRI2; PMID 32271433
- MIR99A: ExTRI2; PMID 33145270
- MLST8: ExTRI2; PMID 35729481
- MST1: ExTRI2; PMID 22619175
- MTA1: ExTRI2; PMID 24243565
- MTFR1: ExTRI2; PMID 34926459
- MTHFD1L: ExTRI2; PMID 32456526
- MYH11: ExTRI2; PMID 14592809
- MYO1C: ExTRI2; PMID 32211535
- NAMPT: ExTRI2; PMID 31942708
- NCOA3: ExTRI2; PMID 17145884, 28826365
- NEAT1: ExTRI2; PMID 35547764
- NEUROG1: ExTRI2; PMID 28494938
- NFAT5: ExTRI2; PMID 36068919
- NFRKB: ExTRI2; PMID 34067022
- NPRL2: ExTRI2; PMID 26505888
- NPRL3: ExTRI2; PMID 26505888
- NPTX1: ExTRI2; PMID 20133820
- NR3C2: ExTRI2; PMID 30021155
- NRP1: ExTRI2; PMID 34206057
- NUFIP2: ExTRI2; PMID 30131676
- NUPR1: ExTRI2; PMID 30568499
- OAZ1 (ornithine decarboxylase antizyme 1): ExTRI2; PMID 22157018
- OR3A4P (olfactory receptor family 3 subfamily A member 4 pseudogene): ExTRI2; PMID 30710550
- OVGP1: ExTRI2; PMID 37013674
- PA2G4: ExTRI2; PMID 36749086
- PALLD: ExTRI2; PMID 29712777
- PCDH17: ExTRI2; PMID 26395119
- PDCD1LG2: ExTRI2; PMID 34563045, 33231797
- PDF: ExTRI2; PMID 23815882
- PDK4: ExTRI2; PMID 31247000
- PEBP1: ExTRI2; PMID 21984963
- PFN1: ExTRI2; PMID 27709782
- PIK3CB: ExTRI2; PMID 26227219
- PIK3R2: ExTRI2; PMID 28215400
- PIK3R5: ExTRI2; PMID 32024814
- PKN1: ExTRI2; PMID 28875501
- PLEKHM1: ExTRI2; PMID 33452816
- PRDX5: ExTRI2; PMID 24694195
- PRKCE: ExTRI2; PMID 14560963, 24603988
- PRKG1: ExTRI2; PMID 21981278
- PRRT2: ExTRI2; PMID 21086135, 21981278
- PTPN13 (protein tyrosine phosphatase non-receptor type 13): ExTRI2; PMID 36093980
- PVALB: ExTRI2; PMID 31676823, 34135323
- RAD50: ExTRI2; PMID 27340936
- RAP1A: ExTRI2; PMID 31865146
- RARB: ExTRI2; PMID 34178631
- RB1: ExTRI2; PMID 16079186
- RB1CC1: ExTRI2; PMID 19225151
- RBMS3: ExTRI2; PMID 33332560
- RCAN2: ExTRI2; PMID 27604858
- RFC1: ExTRI2; PMID 27562465
- RND3: ExTRI2; PMID 20133820
- RNF2: ExTRI2; PMID 35933565
- RPP14: ExTRI2; PMID 26362858
- RPS27L: ExTRI2; PMID 32255672
- RPS6KA3: ExTRI2; PMID 12087098, 17678899, 17786541, 31388935
- RPS6KL1: ExTRI2; PMID 31388935
- RSPO1: ExTRI2; PMID 30406697
- RUBCN: ExTRI2; PMID 34965300
- RXRA: ExTRI2; PMID 37877337
- S100A10: ExTRI2; PMID 37313814
- S100A11: ExTRI2; PMID 20133820
- SACK1A: ExTRI2; PMID 33344485
- SAG: ExTRI2; PMID 35729481
- SCNN1G: ExTRI2; PMID 17556672
- SELL (selectin L): ExTRI2; PMID 18391955, 18802080
- SENP3: ExTRI2; PMID 25288641
- SERPINA3: ExTRI2; PMID 29989354
- SESN1: ExTRI2; PMID 18692468
- SETD2: ExTRI2; PMID 34067022
- SFRP4: ExTRI2; PMID 20133820
- SHPRH: ExTRI2; PMID 29139335
- SIGMAR1: ExTRI2; PMID 35259352
- SLC10A1: ExTRI2; PMID 37033614
- SLC17A6: ExTRI2; PMID 26362885
- SLC1A6: ExTRI2; PMID 26194056
- SLC22A1 (solute carrier family 22 member 1): ExTRI2; PMID 20935455
- SLC26A4 (solute carrier family 26 member 4): ExTRI2; PMID 30982848, 30622159
- SLC39A7: ExTRI2; PMID 32109290
- SLC40A1: ExTRI2; PMID 37980334
- SLC4A4: ExTRI2; PMID 31318482
- SMC4: ExTRI2; PMID 36660610
- SMURF1: ExTRI2; PMID 36227673, 23995790
- SNHG5: ExTRI2; PMID 35622264
- SNORA23 (small nucleolar RNA, H/ACA box 23): ExTRI2; PMID 33710804
- SNORD15A: ExTRI2; PMID 34440039
- SOCS1: ExTRI2; PMID 36832783
- SOCS3: ExTRI2; PMID 17993646
- SOD1: ExTRI2; PMID 30263944
- SOX8: ExTRI2; PMID 28880896
- SPON2: ExTRI2; PMID 25751394
- STAU1: ExTRI2; PMID 36151701
- TCL1A: ExTRI2; PMID 29753783
- TELO2: ExTRI2; PMID 33416177
- TGFBI: ExTRI2; PMID 31865146
- TIMP1: ExTRI2; PMID 20854798
- TIMP3: ExTRI2; PMID 21742783
- TIPE2: ExTRI2; PMID 31917287
- TP53I3: ExTRI2; PMID 36012464
- TSC22D3: ExTRI2; PMID 38039755
- TSHR: ExTRI2; PMID 24353283
- TSLP: ExTRI2; PMID 29320511
- TUSC2: ExTRI2; PMID 29296193
- TYK2: ExTRI2; PMID 35021603
- U2AF1: ExTRI2; PMID 31504847
- UBQLN1: ExTRI2; PMID 34515612, 11853878
- UCA1: ExTRI2; PMID 26160838
- UGT1A1: ExTRI2; PMID 35835217
- USE1: ExTRI2; PMID 21602892
- USP10: ExTRI2; PMID 36248971
- UVRAG: ExTRI2; PMID 31204009
- VAMP8: ExTRI2; PMID 35174767
- VEGFB: ExTRI2; PMID 32211535
- WIPI2: ExTRI2; PMID 7209453
- WNT11: ExTRI2; PMID 36267705
- WNT2B: ExTRI2; PMID 36267705
- WNT6 (Wnt family member 6): ExTRI2; PMID 36267705
- YWHAZ: ExTRI2; PMID 24694195
- ZFP36: ExTRI2; PMID 24976419, 23102618
- ZNF217: ExTRI2; PMID 37080415
- ZNF433: ExTRI2; PMID 34439859

Regulator: MTOR (mechanistic target of rapamycin kinase)
